A drug

## Properties
- Formula: C22H19N5O
- Exact mass: 369.1590
- Mol weight: 369.42

## Efficacy
- Antineoplastic

## Targets
- TGFBR1

## Pathways of the targets
- TGF-beta signaling pathway (hsa04350)
- Pathways in cancer (hsa05200)

Name of this drug: Galunisertib (USAN/INN)
KEGG drug D10437

## Classification
- Target-based classification of drugs > Protein kinases > Receptor serine/threonine kinases (RSTK) > TGFBR1 family > TGFBR1

## Cross-references
- CAS: 700874-72-2
- PubChem: 172232530
